EC 3.1.21.1: deoxyribonuclease I (BRENDA) (part 6 of 7)

Protein in Potyvirus sp.: studied in [Anindya 2004]
Substrates and products in Potyvirus sp.: double-stranded circular DNA + H2O -> ? [Anindya 2004]; double-stranded linear DNA + H2O -> ? [Anindya 2004]; lambda phage DNA + H2O -> ? [Anindya 2004]
Metals and ions in Potyvirus sp.: MgCl2 [Anindya 2004]
Inhibitors (-) in Potyvirus sp.: EDTA (inhibition observed above 50 microM, complete inhibition at 0.5 mM) [Anindya 2004]
kcat in Potyvirus sp.: 0.0214 s-1 for lambda phage DNA (37°C, 20 mM Tris-HCl pH 8.3, 1 mM MgCl2) [Anindya 2004]; 0.0214 s-1 for (25R)-3beta-hydroxycholest-5-en-27-oate (37°C, 20 mM Tris-HCl pH 8.3, 1 mM MgCl2) [Anindya 2004]
Source tissue in Potyvirus sp.: cell culture [Anindya 2004]
Variants in Potyvirus sp.: C151A (activity similar to wild type) [Anindya 2004]; D81G (no activity) [Anindya 2004]; D81N (50% activity compared to wild type) [Anindya 2004]; H46A (activity similar to wild type) [Anindya 2004]
pH range in Potyvirus sp.: 8 (best activity above pH 8.0) [Anindya 2004]
Cloning in Potyvirus sp.: expression in Escherichia coli [Anindya 2004]
Purification in Potyvirus sp.: affinity chromatography and gel filtration, highly pure protein was used for assays [Anindya 2004]
Names used in Potyvirus sp.: Potyviral Ia Proeinase [Anindya 2004]; PVBV proteinase [Anindya 2004]

Protein in Cavia porcellus: studied in [Anai 1981]
Natural substrates and products in Cavia porcellus: double-stranded DNA + H2O -> 5'-phosphooligonucleotides + ? [Anai 1981]
Substrates and products in Cavia porcellus: DNA + H2O -> 5'-phosphooligonucleotides + ? (degradation of native DNA is 80%, that for denatured DNA 70%; product: 88% of products are longer than tetranecleotides) [Anai 1981]; heat-denatured DNA + H2O -> 5'-phosphooligonucleotides + ? [Anai 1981]; supercoiled plasmid DNA + H2O -> linear DNA + ? (product: superhelical form converted to circular-relaxed and linear forms) [Anai 1981]
Metals and ions in Cavia porcellus: Co2+ [Anai 1981]; Mn2+ [Anai 1981]
Inhibitors (-) in Cavia porcellus: G-actin (complete inhibition at 0.05 mg/ml) [Anai 1981]
Specific activity in Cavia porcellus: 0.05 µmol/min/mg [Anai 1981]
Source tissue in Cavia porcellus: epidermis [Anai 1981]
Post-translational modification in Cavia porcellus: glycoprotein [Anai 1981]
Molecular weight in Cavia porcellus: 33000 Da (sucrose density gradient centrifugation, gel filtration) [Anai 1981]
pH optimum in Cavia porcellus: 6.4 (in the presence of Co2+ in 50 mM cacodylate-HCl buffer) [Anai 1981]; 7.5 (in the presence of Mn2+ in 50 mM Tris-HCl buffer) [Anai 1981]
Temperature optimum in Cavia porcellus: 50 °C [Anai 1981]
Storage in Cavia porcellus: -20°C, 20 mM Tris-HCl, pH 7.5, 5 mM CaCl2, 10% v/v glycerol, 6 months [Anai 1981]
Purification in Cavia porcellus: near homogeneity by affinity chromatography [Anai 1981]

Protein in Hordeum vulgare: 2 active compounds, A and B [Liao 1977]
Natural substrates and products in Hordeum vulgare: double-stranded DNA + H2O -> 5'-phosphooligonucleotides + ? (involved in seed sprouting) [Liao 1977]
Substrates and products in Hordeum vulgare: DNA + H2O -> 5'-phosphooligonucleotides + ? [Liao 1977]; NO2-Ph-pdTp-NO2-Ph + H2O -> p-nitrophenol + ? [Liao 1977]
Metals and ions in Hordeum vulgare: Ca2+ (required for stability) [Liao 1977]; Mg2+ [Liao 1977]; Mn2+ [Liao 1977]
Inhibitors (-) in Hordeum vulgare: E2-immunity protein (complete inhibition of activity on plasmid DNA) [Liao 1977]
Source tissue in Hordeum vulgare: seedling [Liao 1977]
Subunits in Hordeum vulgare: monomer (1 * 32000, SDS-PAGE, gel filtration) [Liao 1977]
Molecular weight in Hordeum vulgare: 32000 Da (SDS-PAGE, gel filtration) [Liao 1977]
pH optimum in Hordeum vulgare: 6 (in the presence of Mg2+, dependent on bivalent metal ions) [Liao 1977]; 7.5 (in the presence of Mn2+, different pH-optima, dependent on bivalent metal ions) [Liao 1977]
Stability in Hordeum vulgare: prolonged storage in the frozen state in H2O causes a gradual decrease of activity, half life of DNases A and B is 2 months [Liao 1977]
Purification in Hordeum vulgare: to homogeneity by chromatography steps [Liao 1977]
Names used in Hordeum vulgare: DNase A [Liao 1977]; DNase B [Liao 1977]

Protein in Bufo japonicus: DNASE1 (Q90WM0) [Takeshita 2001]
Natural substrates and products in Bufo japonicus: dsDNA + H2O -> 5'-phosphodinucleotide + 5'-phosphooligonucleotide [Takeshita 2001]; phylogenetic analysis [Takeshita 2001]
Metals and ions in Bufo japonicus: Ca2+ (essential, binding site characterization) [Takeshita 2001]; Mg2+ [Takeshita 2001]
Inhibitors (-) in Bufo japonicus: no inhibition by G-actin [Takeshita 2001]
Specific activity in Bufo japonicus: purified enzyme [Takeshita 2001]
Source tissue in Bufo japonicus: no activity in cerebrum, heart, lung, liver, kidney, spleen, skin, muscle, oesophagus, stomach, duodenum, and large intestine [Takeshita 2001]; pancreas (high activity) [Takeshita 2001]; small intestine (low activity) [Takeshita 2001]
Post-translational modification in Bufo japonicus: no glycoprotein [Takeshita 2001]
Subunits in Bufo japonicus: monomer (1 * 40000, SDS-PAGE) [Takeshita 2001]; structural analysis, insertion of a serine residue at position 205 and addition of a cysteine-rich C-stretch at the C-terminus are significant [Takeshita 2001]
Molecular weight in Bufo japonicus: 40000 Da (gel filtration) [Takeshita 2001]
pH optimum in Bufo japonicus: 8 (bell-shaped optimum) [Takeshita 2001]
Cloning in Bufo japonicus: DNA and amino acid sequence determination and analysis, expression in COS-7 cells [Takeshita 2001]
Purification in Bufo japonicus: 1300fold from pancreas [Takeshita 2001]

Protein in Oryctolagus cuniculus: studied in [Fujihara 2006a]
Natural substrates and products in Oryctolagus cuniculus: double-stranded DNA + H2O -> 5'-phosphooligonucleotides + ? [Fujihara 2006a]
Metals and ions in Oryctolagus cuniculus: Ca2+ (required) [Fujihara 2006a]; Co2+ (5 mM Mg2+, Mn2+ or Co2+ together with Ca2+ required) [Fujihara 2006a]; Mg2+ (5 mM Mg2+, Mn2+ or Co2+ together with Ca2+ required) [Fujihara 2006a]; Mn2+ (5 mM Mg2+, Mn2+ or Co2+ together with Ca2+ required) [Fujihara 2006a]
Inhibitors (-) in Oryctolagus cuniculus: EDTA (complete inhibition at 1 mM) [Fujihara 2006a]; EGTA (complete inhibition at 1 mM) [Fujihara 2006a]
Source tissue in Oryctolagus cuniculus: pancreas [Fujihara 2006a]; parotid gland [Fujihara 2006a]
Post-translational modification in Oryctolagus cuniculus: glycoprotein [Fujihara 2006a]
Subunits in Oryctolagus cuniculus: monomer (1 * 35000, SDS-PAGE, gel filtration) [Fujihara 2006a]
Molecular weight in Oryctolagus cuniculus: 35000 Da (SDS-PAGE) [Fujihara 2006a]
pH optimum in Oryctolagus cuniculus: 7 [Fujihara 2006a]
Purification in Oryctolagus cuniculus: one-step purification by lectin affinity chromatography using a combined concanavalin A and wheat germ agglutinin column [Fujihara 2006a]
Names used in Oryctolagus cuniculus: deoxyribonuclease I [Fujihara 2006a]; DNase I [Fujihara 2006a]

Protein in Anguilla japonica: DNASE1 (Q5KTT1) (eel) [Yasuda 2004a]
Reaction and mechanism in Anguilla japonica: endonucleolytic cleavage to 5'-phosphodinucleotide and 5'-phosphooligonucleotide end-products (Asp44 is involved in catalysis, while Met118, Gln134, Glu190, and Met236 are not) [Yasuda 2004a]
Metals and ions in Anguilla japonica: Ca2+ (activates) [Yasuda 2004a]; Mg2+ (activates) [Yasuda 2004a]
Source tissue in Anguilla japonica: pancreas [Yasuda 2004a]
Variants in Anguilla japonica: D44H (shifts the pH optimum from pH 8.0 to lower values of pH 6.5-7.0, 70% reduced activity compared to thw wild-type enzyme) [Yasuda 2004a]; E190S (pH profile remains similar to the wild-type enzyme with an optimum around pH 8.0) [Yasuda 2004a]; M118R (pH profile remains similar to the wild-type enzyme with an optimum around pH 8.0) [Yasuda 2004a]; M236Q (pH profile remains similar to the wild-type enzyme with an optimum around pH 8.0) [Yasuda 2004a]; Q134L (pH profile remains similar to the wild-type enzyme with an optimum around pH 8.0) [Yasuda 2004a]
pH optimum in Anguilla japonica: 8 (about, Asp44 is responsible for the higher pH optimum compared to vertebrates, residue 44 might have been involved in the evolutionary change of pH optimum for activity from piscine, reptile and amphibia to vertebrates, who possess a His44 residue and a lower pH optimum) [Yasuda 2004a]
Temperature optimum in Anguilla japonica: 37 °C (assay at) [Yasuda 2004a]
Cloning in Anguilla japonica: DNA and amino acid sequence determination and analysis, expression of wild-type and mutant enzymes in COS-7 cells [Yasuda 2004a]
Purification in Anguilla japonica: 10000fold from pancreas [Yasuda 2004a]
Names used in Anguilla japonica: DNase I [Yasuda 2004a]; enzyme belongs to the piscine DNase I family [Yasuda 2004a]

Protein in Suid alphaherpesvirus 1: studied in [Ho 2000]
Reaction and mechanism in Suid alphaherpesvirus 1: endonucleolytic cleavage to 5'-phosphodinucleotide and 5'-phosphooligonucleotide end-products catalytic mechanism, the N-terminal 62 residues and the C-terminal 39 residues have important roles in 3'-exonuclease activity, residues 63-453 are responsible for 5'- and 3'-exonuclease activities, residues 24-492 form a region with 7fold higher catalytic activity than the intact enzyme [Ho 2000]
Substrates and products in Suid alphaherpesvirus 1: pUC18 DNA + H2O -> (not stated) [Ho 2000]
Metals and ions in Suid alphaherpesvirus 1: Mg2+ [Ho 2000]
Variants in Suid alphaherpesvirus 1: H371A site-directed mutagenesis, exchange of a well-conserved His residue, loss of most of the nuclease activity, stilla ctive in DNA-binding [Ho 2000]; construction of mutants with deletions at the N- and/or the C-terminus, mutants reveal the localisation fo activities within the enzyme sequence, overview [Ho 2000]
Subunits in Suid alphaherpesvirus 1: More the enzyme is divided into a catalytic domain and a DNA-binding domain [Ho 2000]
Temperature optimum in Suid alphaherpesvirus 1: 37 assay at [Ho 2000]
Cloning in Suid alphaherpesvirus 1: expression of wild-type and deletion mutants in Escherichia coli BL21 (DE3) [Ho 2000]
Purification in Suid alphaherpesvirus 1: recombinant wild-type and deletion mutants from Escherichia coli, to homogeneity [Ho 2000]
Names used in Suid alphaherpesvirus 1: alkaline nuclease [Ho 2000]; DNase [Ho 2000]
Organism in Suid alphaherpesvirus 1: i.e. PRV [Ho 2000]
Specific activity (µmol/min/mg) in Suid alphaherpesvirus 1: 5'-exonuclease, 3'-exonuclease and DNA-binding activities of wild-type and truncated mutants and mutant H371A [Ho 2000]
pH Optimum in Suid alphaherpesvirus 1: 9 assay at [Ho 2000]

Protein in Lens culinaris: cv. Thessalia [Yupsanis 2001]
Substrates and products in Lens culinaris: RNA + H2O -> 5'-phosphodinucleotide + 5'-phosphooligonucleotide [Yupsanis 2001]; ssDNA + H2O -> 5'-phosphodinucleotide + 5'-phosphooligonucleotide [Yupsanis 2001]
Metals and ions in Lens culinaris: Ca2+ [Yupsanis 2001]; metal-dependent enzyme [Yupsanis 2001]
Inhibitors (-) in Lens culinaris: EDTA [Yupsanis 2001]; mannitol (inhibition of enzyme activity during the entire growth period of seedlings) [Yupsanis 2001]; NaCl [Yupsanis 2001]
Source tissue in Lens culinaris: root [Yupsanis 2001]; seedling [Yupsanis 2001]; shoot [Yupsanis 2001]
Temperature optimum in Lens culinaris: 37 °C (assay at) [Yupsanis 2001]
Names used in Lens culinaris: DNase [Yupsanis 2001]; see also EC 3.1.30.1 [Yupsanis 2001]; neutral nuclease [Yupsanis 2001]

Protein in Paracentrotus lividus: sea urgin [Parisi 1972]
Natural substrates and products in Paracentrotus lividus: double-stranded DNA + H2O -> 5'-phosphooligonucleotides + ? [Parisi 1972]
Substrates and products in Paracentrotus lividus: DNA + H2O -> 5'-phosphooligonucleotides + ? (preference for native DNA, A-T rich DNAs more rapidly degraded, no activity on hydroxymethylcytosine-glycosidilic DNA; product: almost converted into low molecular weight products) [Parisi 1972]; heat-denatured DNA + H2O -> 5'-phosphooligonucleotides + ? (product: only in the presence of both Ca2+ and Mg2+) [Parisi 1972]
Metals and ions in Paracentrotus lividus: Ca2+ (activation synergistic with Mg2+) [Parisi 1972]; Mg2+ (activation synergistic with Ca2+) [Parisi 1972]; Mn2+ (less active than Mg2+) [Parisi 1972]
Inhibitors (-) in Paracentrotus lividus: LiCl [Parisi 1972]; NaCl [Parisi 1972]; phosphate [Parisi 1972]; Tris-HCl buffer (inhibition at high concentration) [Parisi 1972]
Localisation in Paracentrotus lividus: cytoplasm [Parisi 1972]; nucleus (activity 6 times higher than in cytoplasm) [Parisi 1972]
Source tissue in Paracentrotus lividus: embryo [Parisi 1972]

Protein in Helicobacter pylori: studied in [O'Rourke 2004]
Substrates and products in Helicobacter pylori: double-stranded circular DNA + H2O -> ? [O'Rourke 2004]; double-stranded linear DNA + H2O -> ? [O'Rourke 2004]; single-stranded DNA + H2O -> ? [O'Rourke 2004]
Activators (+) in Helicobacter pylori: 2-mercaptoethanol [O'Rourke 2004]; dithiothreitol [O'Rourke 2004]
Source tissue in Helicobacter pylori: cell culture [O'Rourke 2004]
Subunits in Helicobacter pylori: dimer (2 * 17000, gel filtration) [O'Rourke 2004]
Molecular weight in Helicobacter pylori: 17000 Da (SDS-PAGE) [O'Rourke 2004]
pH optimum in Helicobacter pylori: 8 [O'Rourke 2004]
Storage in Helicobacter pylori: -20, 50 mM Tris-HCl 10 mM 2-mercatpoethanol 100 mM NaCl 10 mM EDTA 50% glycerol, several months, minimal loss of activity [O'Rourke 2004]
Cloning in Helicobacter pylori: expression in Escherichia coli as His-tag fusion construct [O'Rourke 2004]
Purification in Helicobacter pylori: affinity chromatography [O'Rourke 2004]
Names used in Helicobacter pylori: NucT [O'Rourke 2004]

Protein in Syncephalastrum racemosum: fungus [Chen 1993]
Substrates and products in Syncephalastrum racemosum: DNA + H2O -> 5'-phosphooligonucleotides + ? [Chen 1993]
Metals and ions in Syncephalastrum racemosum: Mg2+ (highest activity at 2 mM) [Chen 1993]; Mn2+ (highest activity at 2 mM) [Chen 1993]
Inhibitors (-) in Syncephalastrum racemosum: Cu-iodoacetate (at 0.1 M iodoacetate and 4 mM Cu2+ 50% inhibition in 16 min) [Chen 1993]
Source tissue in Syncephalastrum racemosum: cell culture [Chen 1993]
Post-translational modification in Syncephalastrum racemosum: glycoprotein [Chen 1993]
Subunits in Syncephalastrum racemosum: dimer (2 * 28000, gel filtration) [Chen 1993]
Molecular weight in Syncephalastrum racemosum: 28000 Da (SDS-PAGE) [Chen 1993]
pH optimum in Syncephalastrum racemosum: 7 (with 5 mM Mg2+) [Chen 1993]; 7.2 (with 5 mM Mn2+) [Chen 1993]
Thermal stability in Syncephalastrum racemosum: 4 °C (stable for one week, when concentration is greater than 3000 U/ml) [Chen 1993]
Organic solvents in Syncephalastrum racemosum: Glycerol (10% glycerol v/v protects against inactivation) [Chen 1993]

Protein in Medicago sativa: cv. Luzerne Euver [Yupsanis 2001]
Substrates and products in Medicago sativa: RNA + H2O -> 5'-phosphodinucleotide + 5'-phosphooligonucleotide [Yupsanis 2001]; ssDNA + H2O -> 5'-phosphodinucleotide + 5'-phosphooligonucleotide [Yupsanis 2001]
Metals and ions in Medicago sativa: Ca2+ [Yupsanis 2001]
Activators (+) in Medicago sativa: mannitol (induces reduction in height and dry weight in seedlings due to increased enzyme activity in the initial growth stages followed by a decrease in subsequent days) [Yupsanis 2001]
Inhibitors (-) in Medicago sativa: mannitol (induces reduction in height and dry weight in seedlings due to increased enzyme activity in the initial growth stages followed by a decrease in subsequent days) [Yupsanis 2001]; NaCl [Yupsanis 2001]
Source tissue in Medicago sativa: root [Yupsanis 2001]; seedling [Yupsanis 2001]; shoot [Yupsanis 2001]
Names used in Medicago sativa: DNase [Yupsanis 2001]; see also EC 3.1.30.1 [Yupsanis 2001]; neutral nuclease [Yupsanis 2001]

Protein in Pagrus major: DNASE1 (Q5KTT0) (sea bream) [Yasuda 2004a]
Reaction and mechanism in Pagrus major: endonucleolytic cleavage to 5'-phosphodinucleotide and 5'-phosphooligonucleotide end-products (preference for double-stranded DNA) [Yasuda 2004a]
Metals and ions in Pagrus major: Ca2+ (activates) [Yasuda 2004a]; Mg2+ (activates) [Yasuda 2004a]
Specific activity in Pagrus major: purified enzyme [Yasuda 2004a]
Source tissue in Pagrus major: hepatopancreas [Yasuda 2004a]
pH optimum in Pagrus major: 6-8 (Asp44 is responsible for the higher pH optimum compared to vertebrates, residue 44 might have been involved in the evolutionary change of pH optimum for activity from piscine, reptile and amphibia to vertebrates, who possess a His44 residue and a lower pH optimum) [Yasuda 2004a]
Temperature optimum in Pagrus major: 37 °C (assay at) [Yasuda 2004a]
Cloning in Pagrus major: DNA and amino acid sequence determination and analysis, expression in COS-7 cells [Yasuda 2004a]
Purification in Pagrus major: 10000fold from hepatopancreas [Yasuda 2004a]
Names used in Pagrus major: DNase I [Yasuda 2004a]; enzyme belongs to the piscine DNase I family [Yasuda 2004a]

Protein in Coturnix japonica: japanese quail [Stepinska 2001]
Natural substrates and products in Coturnix japonica: DNA + H2O -> 5'-phosphodinucleotide + 5'-phosphooligonucleotide (degradation of DNA from supernumerary spermatozoa which enter the ovum durig polyspermic fertilisation in birds) [Stepinska 2001]
Substrates and products in Coturnix japonica: DNA + H2O -> 5'-phosphodinucleotide + 5'-phosphooligonucleotide (lamdaDNA, HindIII) [Stepinska 2001]
Metals and ions in Coturnix japonica: Mg2+ (essential cofactor for activity and structural integrity) [Stepinska 2001]
Inhibitors (-) in Coturnix japonica: EDTA [Stepinska 2001]
Source tissue in Coturnix japonica: germinal disc [Stepinska 2001]; oocyte (highest activity in vitellogenic, activity increases during oogenesis, low activity in young oocytes) [Stepinska 2001]
pH optimum in Coturnix japonica: 7.5 (assay at) [Stepinska 2001]
pH range in Coturnix japonica: no activity at acidic pH, e.g. pH 4.8 [Stepinska 2001]
Temperature optimum in Coturnix japonica: 37 °C (assay at) [Stepinska 2001]
Names used in Coturnix japonica: DNase I [Stepinska 2001]; neutral DNase [Stepinska 2001]

Protein in Acinetobacter baumannii: strain ATCC19606T [Choi 2008]
Natural substrates and products in Acinetobacter baumannii: OmpA is a potential virulence factor involved in the induction of host cell death. Acinetobacter baumannii can secrete OmpA during colonization and infection. The pathogenic strategy is that OmpA translocates into the nuclei of host cells and degrades chromosomal DNA by DNAse I-like enzymatic activity [Choi 2008]
Substrates and products in Acinetobacter baumannii: Xenopus laevis DNA + H2O -> 5'-phosphooligonucleotides + ? (degrades chromosomal DNA with the characteristic DNA ladders and induces apoptosis of Xenopus embryos) [Choi 2008]
Metals and ions in Acinetobacter baumannii: Ca2+ (exhibits divalent cation-dependent endonuclease activity) [Choi 2008]; Mg2+ (exhibits divalent cation-dependent endonuclease activity) [Choi 2008]
Localisation in Acinetobacter baumannii: the intracellular recombinant OmpA is degraded into several forms of subfragments in the cytosol of the host and two subfragments of recombinant OmpA are translocated into the nuclei [Choi 2008]; outer membrane [Choi 2008]
Cloning in Acinetobacter baumannii: into the pET28a expression vector and overexpressed in Escherichia coli BL21 (DE3). His-tagged OmpA expressed in HEp-2 cells [Choi 2008]
Names used in Acinetobacter baumannii: OmpA [Choi 2008]; outer membrane protein A [Choi 2008]

Protein in Gloydius blomhoffii: studied in [Fujihara 2006b]
Substrates and products in Gloydius blomhoffii: double-stranded DNA + H2O -> ? [Fujihara 2006b]
Inhibitors (-) in Gloydius blomhoffii: gamma-actin [Fujihara 2006b]
Source tissue in Gloydius blomhoffii: cell culture [Fujihara 2006b]
Variants in Gloydius blomhoffii: F114A (protein is not expressed) [Fujihara 2006b]; V67I (no inhibition by g-actin) [Fujihara 2006b]
Cloning in Gloydius blomhoffii: expression in COS-7 cells [Fujihara 2006b]
Names used in Gloydius blomhoffii: deoxyribonuclease I [Fujihara 2006b]; DNase I [Fujihara 2006b]

Protein in Streptococcus suis: isolate SX332 [Fontaine 2004]
Substrates and products in Streptococcus suis: salmon sperm DNA + H2O -> ? (only linear, double-stranded DNA is a substrate for SsnA) [Fontaine 2004]
Metals and ions in Streptococcus suis: Ca2+ (required) [Fontaine 2004]; Mg2+ (required) [Fontaine 2004]
Localisation in Streptococcus suis: cell wall [Fontaine 2004]
Source tissue in Streptococcus suis: cell culture [Fontaine 2004]
Molecular weight in Streptococcus suis: 108000 Da (SDS-PAGE, the pre-mature DNase contains a signal peptide and has an molecular weight of 112000) [Fontaine 2004]
Names used in Streptococcus suis: DNase [Fontaine 2004]; SsnA [Fontaine 2004]

Protein in Ovis aries: 4 active compounds, A, B, C, D [Wadano 1979]
Source tissue in Ovis aries: pancreas [Wadano 1979]
Molecular weight in Ovis aries: 31000 Da (SDS-PAGE) [Wadano 1979]
Purification in Ovis aries: to homogeneity by conconavalin A-agarose [Wadano 1979]
Names used in Ovis aries: DNase A [Wadano 1979]; DNase B [Wadano 1979]; DNase C [Wadano 1979]; DNase D [Wadano 1979]

Protein in Takifugu rubripes: studied in [Yasuda 2004a]
Reaction and mechanism in Takifugu rubripes: endonucleolytic cleavage to 5'-phosphodinucleotide and 5'-phosphooligonucleotide end-products (preference for double-stranded DNA) [Yasuda 2004a]
Metals and ions in Takifugu rubripes: Ca2+ (activates) [Yasuda 2004a]; Mg2+ (activates) [Yasuda 2004a]
pH optimum in Takifugu rubripes: 8 (about, Asp44 is responsible for the higher pH optimum compared to vertebrates, residue 44 might have been involved in the evolutionary change of pH optimum for activity from piscine, reptile and amphibia to vertebrates, who possess a His44 residue and a lower pH optimum) [Yasuda 2004a]
Temperature optimum in Takifugu rubripes: 37 °C (assay at) [Yasuda 2004a]
Names used in Takifugu rubripes: DNase I [Yasuda 2004a]; enzyme belongs to the piscine DNase I family [Yasuda 2004a]

Protein in Elaphe quadrivirgata: studied in [Fujihara 2006b]
Substrates and products in Elaphe quadrivirgata: double-stranded DNA + H2O -> ? [Fujihara 2006b]
Source tissue in Elaphe quadrivirgata: cell culture [Fujihara 2006b]
Variants in Elaphe quadrivirgata: F114A (protein is not expressed) [Fujihara 2006b]; I67V (inhibition by gamma-actin) [Fujihara 2006b]
Cloning in Elaphe quadrivirgata: expression in COS-7 cells [Fujihara 2006b]
Names used in Elaphe quadrivirgata: deoxyribonuclease I [Fujihara 2006b]; DNase I [Fujihara 2006b]

Protein in Podarcis siculus: studied in [Tammaro 2008]
Localisation in Podarcis siculus: cytoplasm [Tammaro 2008]; nucleus [Tammaro 2008]
Source tissue in Podarcis siculus: epithelium (mid-previtellogenesis epithelium and late previtellogenesis epithelium) [Tammaro 2008]; pyriform cell [Tammaro 2008]; oocyte [Tammaro 2008]
Application in Podarcis siculus: the gonadotrophin releasing hormone cGnRH II is pro-apoptotic to pyriform cells, exerting its effects by activating an alternative cell death pathway, probably involving calcium as first messenger and DNase I as first executioner [Tammaro 2008]
Names used in Podarcis siculus: DNase I [Tammaro 2008]

Protein in Xenopus laevis: studied in [Fujihara 2006b]
Substrates and products in Xenopus laevis: double-stranded DNA + H2O -> ? [Fujihara 2006b]
Source tissue in Xenopus laevis: cell culture [Fujihara 2006b]
Variants in Xenopus laevis: F114A (protein is not expressed) [Fujihara 2006b]
Cloning in Xenopus laevis: expression in COS-7 cells [Fujihara 2006b]
Names used in Xenopus laevis: deoxyribonuclease I [Fujihara 2006b]; DNase I [Fujihara 2006b]

Protein in Vibrio cholerae serotype O1: studied in [Hsia 2005]
Substrates and products in Vibrio cholerae serotype O1: double-stranded DNA + H2O -> 5'-phosphooligonucleotides + ? [Hsia 2005]
Metals and ions in Vibrio cholerae serotype O1: Ca2+ [Hsia 2005]; Mg2+ [Hsia 2005]
Localisation in Vibrio cholerae serotype O1: periplasm [Hsia 2005]
Molecular weight in Vibrio cholerae serotype O1: 25000 Da (mature form after cleavage of the signal peptide) [Hsia 2005]
Names used in Vibrio cholerae serotype O1: Vvn [Hsia 2005]

Protein in Heterodontus japonicus: DNASE1 (Q5R2I2) [Yasuda 2004b]
Substrates and products in Heterodontus japonicus: double-stranded DNA + H2O -> 5'-phosphooligonucleotides + ? [Yasuda 2004b]
Source tissue in Heterodontus japonicus: pancreas [Yasuda 2004b]
Molecular weight in Heterodontus japonicus: 33000 Da (SDS-PAGE, gel filtration) [Yasuda 2004b]
Purification in Heterodontus japonicus: three chromatographic steps [Yasuda 2004b]
Names used in Heterodontus japonicus: deoxyribonuclease I [Yasuda 2004b]; DNase I [Yasuda 2004b]

Protein in Schizosaccharomyces pombe: studied in [Coulon 2004]
Substrates and products in Schizosaccharomyces pombe: double-stranded DNA + H2O -> 5'-phosphooligonucleotides + ? (different structure-specific DNA substrates representing stem loop structures with different loop length were used as substrate. Slx1 cuts these substrates at th 3' side of double-strand/single-strand junctions) [Coulon 2004]
Metals and ions in Schizosaccharomyces pombe: Mg2+ (highest activity at 2.5 mM) [Coulon 2004]
Activators (+) in Schizosaccharomyces pombe: Slx4 (the Slx4 protein is essential for efficient processing of DNA substrates) [Coulon 2004]
Inhibitors (-) in Schizosaccharomyces pombe: EDTA (complete inhibition at 5 mM) [Coulon 2004]
Variants in Schizosaccharomyces pombe: R334A/E74A (inactive) [Coulon 2004]
Names used in Schizosaccharomyces pombe: Slx1 [Coulon 2004]

Protein in Streptococcus pyogenes: studied in [Sumby 2005]
Substrates and products in Streptococcus pyogenes: double-stranded linear DNA + H2O -> ? [Sumby 2005]
Localisation in Streptococcus pyogenes: extracellular [Sumby 2005]
Source tissue in Streptococcus pyogenes: cell culture [Sumby 2005]
Names used in Streptococcus pyogenes: SdaD2 [Sumby 2005]; Spd [Sumby 2005]; Spd3 [Sumby 2005]

Protein in Triakis scyllium: DNASE1 (Q5R2I3) [Yasuda 2004b]
Substrates and products in Triakis scyllium: double-stranded DNA + H2O -> 5'-phosphooligonucleotides + ? [Yasuda 2004b]
Source tissue in Triakis scyllium: pancreas [Yasuda 2004b]
Purification in Triakis scyllium: three chromatographic steps [Yasuda 2004b]
Names used in Triakis scyllium: deoxyribonuclease I [Yasuda 2004b]; DNase I [Yasuda 2004b]

Protein in Caenorhabditis elegans: studied in [Shi 2009]
Substrates and products in Caenorhabditis elegans: double-stranded DNA + H2O -> 5'-phosphooligonucleotides + ? [Shi 2009]; genome-wide mapping of DNase I hypersensitive sites in the multicellular model organism Caenorhabditis elegans by a high-resolution tiling array. Distribution of DNase I hypersensitive sites is strongly associated with functional elements in the genome [Shi 2009]
Names used in Caenorhabditis elegans: DNase I [Shi 2009]

References:
[Chen 1993] Chen, L.Y.; Ho, H.C.; Tsai, Y.C.; Liao, T.H. Deoxyribonuclease of Syncephalastrum racemosum-enzymatic properties and molecular structure (1993), Arch. Biochem. Biophys., 303, 51-56.
[Anai 1981] Anai, M.; Sasaki, M.; Muta, A.; Miyagawa, T. Purification and properties of a neutral endodeoxyribonuclease from guinea pig epidermis (1981), Biochim. Biophys. Acta, 656, 183-188.
[Wadano 1979] Wadano, A.; Hobus, P.A.; Liao, T.H. Isolation and characterization of multiple forms of ovine pancreatic deoxyribonuclease. Chromatographic behavior of the enzyme on Concanavalin A-agarose and carboxymethylcellulose columns (1979), Biochemistry, 18, 4124-4129.
[Liao 1977] Liao, T.H. Isolation and characterization of multiple forms of malt deoxyribonuclease (1977), Phytochemistry, 16, 1469-1474.
[Parisi 1972] Parisi, E.; De Petrocellin, B. Properties of a deoxyribonuclease from a nuclear extract of Paracentrotus lividus embryos (1972), Biochem. Biophys. Res. Commun., 49, 706-712.
[Ho 2000] Ho, T.Y.; Wu, S.L.; Hsiang, C.H.; Chang, T.J.; Hsiang, C.Y. Identification of a DNA-binding domain and an active-site residue of pseudorabies virus DNase (2000), Biochem. J., 346, 441-445.
[Takeshita 2001] Takeshita, H.; Yasuda, T.; Iida, R.; Nakajima, T.; Mori, S.; Mogi, K.; Kaneko, Y.; Kishi, K. Amphibian DNases I are characterized by a C-terminal end with a unique, cysteine-rich stretch and by the insertion of a serine residue into the Ca2+-binding site (2001), Biochem. J., 357, 473-480.
[Yasuda 2004a] Yasuda, T.; Takeshita, H.; Iida, R.; Ueki, M.; Nakajima, T.; Kaneko, Y.; Mogi, K.; Kominato, Y.; Kishi, K. A single amino acid substitution can shift the optimum pH of DNase I for enzyme activity: biochemical and molecular analysis of the piscine DNase I family (2004), Biochim. Biophys. Acta, 1672, 174-183.
[Yupsanis 2001] Yupsanis, T.; Kefalas, P.S.; Eleftheriou, P.; Kotinis, K. RNase and DNase activities in the alfalfa and lentil grown in iso-osmotic solutions of NaCl and mannitol (2001), J. Plant Physiol., 158, 921-927.
[Stepinska 2001] Stepinska, U.; Olszanska, B. Detection of deoxyribonuclease I and II activities in Japanese quail oocytes (2001), Zygote, 9, 1-7.
[Fujihara 2006a] Fujihara, J.; Hieda, Y.; Xue, Y.; Nakagami, N.; Takayama, K.; Kataoka, K.; Takeshita, H. One-step purification of mammalian deoxyribonucleases I and differences among pancreas, parotid, and pancreas-parotid (mixed) types based on species- and organ-specific N-linked glycosylation (2006), Biochemistry (Moscow), 71 Suppl 1, S65-70.
[Fujihara 2006b] Fujihara, J.; Hieda, Y.; Xue, Y.; Nakagami, N.; Imamura, S.; Takayama, K.; Kataoka, K.; Takeshita, H. Actin-inhibition and folding of vertebrate deoxyribonuclease I are affected by mutations at residues 67 and 114 (2006), Comp. Biochem. Physiol. B, 143, 70-75.
[Hsia 2005] Hsia, K.C.; Li, C.L.; Yuan, H.S. Structural and functional insight into sugar-nonspecific nucleases in host defense (2005), Curr. Opin. Struct. Biol., 15, 126-134.
[Yasuda 2004b] Yasuda, T.; Iida, R.; Ueki, M.; Kominato, Y.; Nakajima, T.; Takeshita, H.; Kobayashi, T.; Kishi, K. Molecular evolution of shark and other vertebrate DNases I (2004), Eur. J. Biochem., 271, 4428-4435.
[Fontaine 2004] Fontaine, M.C.; Perez-Casal, J.; Willson, P.J. Investigation of a novel DNase of Streptococcus suis serotype 2 (2004), Infect. Immun., 72, 774-781.
[O'Rourke 2004] O'Rourke, E.J.; Pinto, A.V.; Petroni, E.A.; Tolmasky, M.E.; Ielpi, L. Evidence for the active role of a novel nuclease from Helicobacter pylori in the horizontal transfer of genetic information (2004), J. Bacteriol., 186, 2586-2593.
[Anindya 2004] Anindya, R.; Savithri, H.S. Potyviral NIa proteinase, a proteinase with novel deoxyribonuclease activity (2004), J. Biol. Chem., 279, 32159-32169.
[Coulon 2004] Coulon, S.; Gaillard, P.h.L.; Chahwan, C.; McDonald, W.H.; Yates, J.R.3rd.; Russell, P. Slx1-Slx4 are subunits of a structure-specific endonuclease that maintains ribosomal DNA in fission yeast (2004), Mol. Biol. Cell, 15, 71-80.
[Sumby 2005] Sumby, P.; Barbian, K.D.; Gardner, D.J.; Whitney, A.R.; Welty, D.M.; Long, R.D.; Bailey, J.R.; Parnell, M.J.; Hoe, N.P.; Adams, G.G.; DeLeo, F.R.; Musser, J.M. Extracellular deoxyribonuclease made by group A Streptococcus assists pathogenesis by enhancing evasion of the innate immune response (2005), Proc. Natl. Acad. Sci. USA, 102, 1679-1684.
[Shi 2009] Shi, B.; Guo, X.; Wu, T.; Sheng, S.; Wang, J.; Skogerbo, G.; Zhu, X.; Chen, R. Genome-scale identification of Caenorhabditis elegans regulatory elements by tiling-array mapping of DNase I hypersensitive sites (2009), BMC Genomics, 10, 92.
[Tammaro 2008] Tammaro, S.; Simoniello, P.; Filosa, S.; Motta, C.M. cGnRH II involvement in pyriform cell apoptosis (2008), Cell Tissue Res., 332, 337-347.
[Choi 2008] Choi, C.H.; Hyun, S.H.; Kim, J.; Lee, Y.C.; Seol, S.Y.; Cho, D.T.; Lee, J.C. Nuclear translocation and DNAse I-like enzymatic activity of Acinetobacter baumannii outer membrane protein A (2008), FEMS Microbiol. Lett., 288, 62-67.